Pathway figure: Immunosuppressive Signaling Pathways as Targeted Cancer Therapies
Paper: Immunosuppressive Signaling Pathways as Targeted Cancer Therapies. Botle Precious Setlai, et al. Biomedicines. 2022 Mar;10(3):682. PMC8945019, F3

Caption: Tumor-associated MDSCs are the predominant suppliers of IL-10. The immunoregulatory effect of MDSCs and associated anti-inflammatory cytokines trigger the induction of the SHIP signaling pathway by cancers. This pathway is interlinked with the PI3K signaling pathway, which suppresses anticancer responses and promotes cancer progression via immune evasion. IL-10 also induces the anti-inflammatory effect of macrophages, thus potentially initiating their polarization into cancer-favoring M2 macrophages. Downregulated SHIP expression has also been shown to induce apoptosis in neutrophils needed for the destruction of cancer cells.
